ZWINT (Homo sapiens): relations recorded in PhosphoSitePlus

ZWINT has its phosphorylation controlled by AURKB [PMID 21775627].